Source: MiMeDB, the Microbial Metabolites Database

Reactions (main precursor => main product):
Succinyl-CoA => Methylmalonyl-CoA; enzyme: Methylmalonyl-CoA mutase; found in 1 microbe, among them Escherichia coli; source PathBank
Succinyl-CoA => R-Methylmalonyl-CoA; enzyme: Methylmalonyl-CoA mutase; found in 1 microbe, among them Escherichia coli; source PathBank

Reaction type: Interconversion of succinyl-CoA and methylmalonyl-CoA